Frank2021 - Macrophage polarization (BioModels BIOMD0000001060)

Organism: Homo sapiens
Publication: doi:10.1016/j.jtbi.2020.110511
Annotated as: GO:0042116

The model describes the mechanisms by which macrophages differentiate into a given phenotype. The model shows that both extracellular and intracellular signalling are both important for that process. More specifically, STAT1 activity favors macrophages polarization towards M1 phenotype and STAT6 activity favors macrophage polarization towards M2 phenotype. However, these polarizations are can be reversed by molecular signalling.

Compartments: Macrophage (size 1) BTO:0000801

Species
- x1: initial 1.2; UniProt P42224 STAT1
- x2: initial 2; UniProt P42226 STAT6

Reactions
1. 1: (nothing) => x1
   rate = Macrophage * function_1(a1, H_plus_x1, S1, H_min_x2)
2. 2: (nothing) => x1
   rate = Macrophage * Constant_flux__irreversible(b1)
   NCIT:C90067
3. 3: x1 => (nothing)
   rate = Macrophage * q1 * x1
4. 4: (nothing) => x2
   rate = Macrophage * function_2(a2, H_plus_x2)
5. 5: (nothing) => x2
   rate = Macrophage * function_3(S2, H_min_x_1)
6. 6: (nothing) => x2
   rate = Macrophage * Constant_flux__irreversible(b2)
   NCIT:C90067
7. 7: x2 => (nothing)
   rate = Macrophage * q2 * x2

Rules and equations
- H_plus_x1 = x1^n1 / (x1^n1 + k1^n1)
- H_min_x_1 = p1^l1 / (p1^l1 + x1^l1)
- H_plus_x2 = x2^n2 / (x2^n2 + k2^n2)
- H_min_x2 = p2^l2 / (p2^l2 + x2^l2)

Functions
- Constant_flux__irreversible(v) = v
- function_1(a1, Hplus_x1, S1, Hmin_x2) = (a1 * Hplus_x1 + S1) * Hmin_x2
- function_3(S_i, H_minx_j) = S_i * H_minx_j
- function_2(a2, Hplus_x2) = a2 * Hplus_x2

Parameters
a1 = 5; a2 = 5; b1 = 0.05; b2 = 0.05; n1 = 6; n2 = 6; k1 = 1; k2 = 1; l1 = 1; l2 = 1; p1 = 0.5; p2 = 1
q1 = 5; q2 = 5; S1 = 3.75; S2 = 3.75